RHEA:61168: quercetin 3-O-beta-D-glucoside + UDP-alpha-D-glucose = quercetin 3-O-beta-D-glucosyl-(1->2)-beta-D-glucoside + UDP + H(+)

Left side:
- quercetin 3-O-beta-D-glucoside [quercetin 3-O-β-D-glucopyranoside(1−)]: CHEBI:144437; formula C21H19O12, charge -1; SMILES O=c1c(O[C@@H]2O[C@H](CO)[C@@H](O)[C@H](O)[C@H]2O)c(-c2ccc(O)c(O)c2)oc2cc([O-])cc(O)c12
- UDP-alpha-D-glucose [UDP-α-D-glucose(2−)]: CHEBI:58885; formula C15H22N2O17P2, charge -2; SMILES O=c1ccn([C@@H]2O[C@H](COP(=O)([O-])OP(=O)([O-])O[C@H]3O[C@H](CO)[C@@H](O)[C@H](O)[C@H]3O)[C@@H](O)[C@H]2O)c(=O)[nH]1
Right side:
- quercetin 3-O-beta-D-glucosyl-(1->2)-beta-D-glucoside [quercetin 3-O-β-D-glucosyl-(1→2)-β-D-glucoside(1−)]: CHEBI:144438; formula C27H29O17, charge -1; SMILES O=c1c(O[C@@H]2O[C@H](CO)[C@@H](O)[C@H](O)[C@H]2O[C@@H]2O[C@H](CO)[C@@H](O)[C@H](O)[C@H]2O)c(-c2ccc(O)c(O)c2)oc2cc([O-])cc(O)c12
- UDP [UDP(3−)]: CHEBI:58223; formula C9H11N2O12P2, charge -3; SMILES O=c1ccn([C@@H]2O[C@H](COP(=O)([O-])OP(=O)([O-])[O-])[C@@H](O)[C@H]2O)c(=O)[nH]1
- H(+) [hydron]: CHEBI:15378; formula H, charge 1; SMILES [H+]
Reaction SMILES (left to right): O=C1C(O[C@@H]2O[C@H](CO)[C@@H](O)[C@H](O)[C@H]2O)=C(C2=CC=C(O)C(O)=C2)OC2=C1C(O)=CC([O-])=C2.O=C1C=CN([C@@H]2O[C@H](COP(=O)([O-])OP(=O)([O-])O[C@H]3O[C@H](CO)[C@@H](O)[C@H](O)[C@H]3O)[C@@H](O)[C@H]2O)C(=O)N1>>O=C1C(O[C@@H]2O[C@H](CO)[C@@H](O)[C@H](O)[C@H]2O[C@@H]2O[C@H](CO)[C@@H](O)[C@H](O)[C@H]2O)=C(C2=CC=C(O)C(O)=C2)OC2=C1C(O)=CC([O-])=C2.O=C1C=CN([C@@H]2O[C@H](COP(=O)([O-])OP(=O)([O-])[O-])[C@@H](O)[C@H]2O)C(=O)N1.[H+]
Status: approved, chemically balanced.
Cross-references: MetaCyc RXN-14000; KEGG R06812

Literature: PMID:29967287
